NUP98: innate immunity interactions
Curated in InnateDB. Organism: Homo sapiens.

- WAS interacts with NUP98 (physical association). coimmunoprecipitation, epithelial cell, cervical carcinoma cell, PMID 24872192